calcifediol lactone
Sus scrofa, Comparative Toxicogenomics Database, MeSH C026396

Effects on cell and tissue processes:
- [deoxynivalenol affects regulation of metabolic process] which results in decreased abundance of calcifediol lactone, in Serum (PMID 35307453)
